Pathway figure: Tau phosphorylation procedures and related target site
Paper: Current Experimental Therapy for Alzheimer’s Disease. Sheng Chen, et al. Curr Neuropharmacol. 2007 Jun;5(2):127-134. PMC2435347, F2

Caption: Tau phosphorylation procedures and related target site. Deposition of extracellular Aβ may lead to activation of GSK3 β pathway and calpain-mediated pathway includes generation of P25 from P35 that results in formation of P25 and CDK5 complex. However, the complex plays an important role in transforming tau to hyperphosphorylated tau. Develop specific GSK3β inhibitor, CD5K inhibitor and MT-stabilizing drugs may attenuate the formation of hyperphosphorylated tau that would benefit for AD.
